Ortholog: Ras-related protein Rab-27A
KEGG ortholog K07885
Symbol: RAB27A

[Pathways]
- Phagosome (map04145)

[Diseases]
- Griscelli syndrome (H02022)

[Functional classification]
- KEGG Orthology (KO) > Brite Hierarchies > Protein families: genetic information processing > Membrane trafficking
- KEGG Orthology (KO) > Brite Hierarchies > Protein families: signaling and cellular processes > GTP-binding proteins
- Membrane trafficking > Exocytosis > Small GTPases and associated proteins > Rab GTPases
- GTP-binding proteins > Small (monomeric) G-proteins > Rab Family > Rab3/27 [OT]

[Genes in model organisms]
- Homo sapiens (human): RAB27A
- Mus musculus (house mouse): Rab27a
- Drosophila melanogaster (fruit fly): Rab27
- Caenorhabditis elegans (nematode): aex-6
- Rattus norvegicus (rat): Rab27a
- Danio rerio (zebrafish): rab27a

[References]
- Jancic C et al. Rab27a regulates phagosomal pH and NADPH oxidase recruitment to dendritic cell phagosomes. Nat Cell Biol 9:367-78 (2007) doi:10.1038/ncb1552
- Menasche G et al. A newly identified isoform of Slp2a associates with Rab27a in cytotoxic T cells and participates to cytotoxic granule secretion. Blood 112:5052-62 (2008) doi:10.1182/blood-2008-02-141069
